One subsystem of Haiman2020 - Full Kinase Regulatory Model of Erythrocyte Glycolysis (BioModels MODEL2012150001), a genome-scale metabolic model of an unnamed organism: 5 reactions.

reaction | equation | compartment | EC | gene rule | PMID
pfk_R0-atp binding | PFK (pfk_R0_c) + ATP <=> PFK-atp complex (pfk_R0_A_c) | cytosol | - | - | -
pfk_R1-atp binding | ATP + PFK-amp complex (pfk_R1_c) <=> PFK-atp-amp complex (pfk_R1_A_c) | cytosol | - | - | -
pfk_R2-atp binding | ATP + PFK-amp complex (pfk_R2_c) <=> PFK-atp-amp complex (pfk_R2_A_c) | cytosol | - | - | -
pfk_R3-atp binding | ATP + PFK-amp complex (pfk_R3_c) <=> PFK-atp-amp complex (pfk_R3_A_c) | cytosol | - | - | -
pfk_R4-atp binding | ATP + PFK-amp complex (pfk_R4_c) <=> PFK-atp-amp complex (pfk_R4_A_c) | cytosol | - | - | -

Subsystem: PFK atp c binding